Reaction: Acetyl-CoA + N6-Hydroxy-L-lysine <-> Coenzyme A + N6-Acetyl-N6-hydroxy-L-lysine (SABIO-RK)